Reaction: 2 NAD+ + H2O + Imidazolyl propanediol <-> 2 NADH + 2 H+ + Imidazole lactate (SABIO-RK)

Salmonella typhimurium: histidinol dehydrogenase (EC 1.1.1.23), hisD (P10370). Source: Mutagenesis of histidinol dehydrogenase reveals roles for conserved histidine residues (PMID 10353848).
  - Imidazolyl propanediol + H2O + NAD+ => H+ + NADH + Imidazole lactate
  - NAD+ + Imidazolyl propanediol + H2O => NADH + Imidazole lactate + H+
  - Imidazolyl propanediol + NAD+ + H2O => Imidazole lactate + NADH + H+
  - Imidazolyl propanediol + NAD+ + H2O => Imidazole lactate + H+ + NADH; recombinant; pH 9, 30 °C; concentration(NAD+) 0.01 M, kcat 0.08 s^-1, concentration(Imidazolyl propanediol) 1.1e-05 to 0.002 M, Km(Imidazolyl propanediol) 0.00024 ± 3e-05 M
  - NAD+ + Imidazolyl propanediol + H2O => NADH + Imidazole lactate + H+; recombinant; pH 9, 30 °C; kcat 0.08 s^-1, concentration(Imidazolyl propanediol) 0.002 M, Km(NAD+) 0.0073 ± 0.0014 M, concentration(NAD+) 0.0002 to 0.01 M
  - H2O + NAD+ + Imidazolyl propanediol => Imidazole lactate + NADH + H+
  - Imidazolyl propanediol + H2O + NAD+ => NADH + Imidazole lactate + H+
  - H2O + NAD+ + Imidazolyl propanediol => Imidazole lactate + H+ + NADH